Regulon: LndYR regulon
Organism: Saccharomonospora viridis DSM 43017
Source: RegPrecise 3
Regulator type: Transcription factor
Size: 3 genes in 1 operons
Method: comparative genomics reconstruction; positions are relative to the first gene's start codon
Biological process: Antibiotic resistance
Regulator family: GntR/Others
Regulator locus tag: Svir_39240
Regulog: LndYR - Frankineae/Propionibacterineae/Pseudonocardiaceae

Regulated operons:
Operon lndYR-lndWA-lndWP
  Site: GGTTACCTACATGACTAATGAACC at -42 (score 4.5)
  lndYR (Svir_39240): Transcriptional regulator of landomycin production, GntR family
  lndWA (Svir_39230): Landomycin ABC transporter, ATP-binding protein
  lndWP (Svir_39220): Landomycin ABC transporter, permease protein
